pemirolast
Rattus norvegicus, Comparative Toxicogenomics Database, MeSH C055139

Pemirolast results in decreased secretion of protein:
- Tac1 (PMID 21539837)

Interactions in context:
- pemirolast inhibits the reaction [Paclitaxel results in increased expression of CALCA protein] (PMID 15033348)
- pemirolast inhibits the reaction [Paclitaxel results in increased expression of TAC1 protein] (PMID 15033348)
- pemirolast inhibits the reaction [Paclitaxel results in increased secretion of TAC1 protein alternative form] (PMID 21233199)

Effects on cell and tissue processes:
- levocabastine promotes the reaction [pemirolast results in decreased histamine secretion mediated by immunoglobulin], in Conjunctiva (PMID 15744071)
- pemirolast promotes the reaction [levocabastine results in decreased histamine secretion mediated by immunoglobulin], in Conjunctiva (PMID 15744071)
- pemirolast results in decreased histamine secretion mediated by immunoglobulin, in Conjunctiva (PMID 15744071)
